Text mining of the figure suggests these Homo sapiens genes: S1PR1, S1PR2, SPNS2, MS3, NONO, RHOA

Caption: Nogo-B regulates de novo SL biosynthesis through the inhibition of SPT activity to control vascular tone and BP. Nogo-B, a membrane protein of the ER, is a negative regulator of SPT activity, the enzyme controlling the first and rate-limiting step of the de novo biosynthesis of SLs. A highly bioactive SL, S1P has been identified as a key player in vascular homeostasis: 1) S1P induces vasorelaxation through the activation of S1PR1,3 expressed on EC leading to eNOS-NO-mediated vasodilation. S1P plays an important role in flow-mediated vasodilation. Changes in flow stimulate endothelial S1P production and activation of S1P-S1PR1,3 autocrine signaling to regulate vascular tone. 2) S1P induces vasoconstriction by activating S1PR2,3 on VSMCs through the RhoA/Rho kinase pathway. Moreover, S1P signaling regulates the myogenic response to pressure.
Paper: S1P Signaling and De Novo Biosynthesis in Blood Pressure Homeostasis. Anna Cantalupo, et al. J Pharmacol Exp Ther. 2016 Aug;358(2):359-370. PMC4959106, F3
Pathway figure: Nogo-B regulates de novo SL biosynthesis through the inhibition of SPT activity to control vascular tone and BP
